AMP biosynthesis via salvage pathway in Paracoccus denitrificans (strain Pd 1222)

Class: Purine metabolism

Sub-pathway: AMP from ADP
Step 1 of 1: Adenylate kinase, gene adk (Pden_0781), UniProt A1B049, EC 2.7.4.3
  AMP + ATP = 2 ADP [RHEA:12973]
  Location: Cytoplasm
  Function: Catalyzes the reversible transfer of the terminal phosphate group between ATP and AMP. Plays an important role in cellular energy homeostasis and in adenine nucleotide metabolism.
  Evidence for the pathway: by sequence model

Sub-pathway: AMP from adenine
Step 1 of 1: Adenine phosphoribosyltransferase, gene apt (Pden_3620), UniProt A1B843, EC 2.4.2.7
  AMP + diphosphate = 5-phospho-alpha-D-ribose 1-diphosphate + adenine [RHEA:16609]
  Location: Cytoplasm
  Evidence for the pathway: by sequence model
